Adenine and Adenosine Salvage II (SMP0002083, PW002071)

Organism: Escherichia coli
Category: Metabolite Pathway / Metabolic

Steps:
1. Transport: Hydrogen Ion [Periplasmic Space] + Adenine [Periplasmic Space] => Adenine [Cytosol] + Hydrogen Ion [Cytosol]; transporter: Probable adenine permease PurP (adeP)
2. Ribose 1-phosphate + Adenine => Adenosine + Phosphate; catalysed by purine nucleoside phosphorylase (deoD); EC 2.4.2.1
3. Water + Adenosine + Hydrogen Ion => Ammonium + Inosine; catalysed by Adenosine deaminase (add); EC 3.5.4.4
4. Inosine + Adenosine triphosphate => Adenosine diphosphate + Hydrogen Ion + Inosinic acid; catalysed by Inosine-guanosine kinase (gsk); EC 2.7.1.73

Proteins:
Purine nucleoside phosphorylase deoD-type (deoD, P0ABP8); Adenosine deaminase (add, P22333); Inosine-guanosine kinase (gsk, P0AEW6); Probable adenine permease PurP (adeP, P31466)

Metabolites:
Adenine; Adenosine; Adenosine diphosphate; Adenosine triphosphate; Ammonium; Hydrogen Ion; Inosine; Inosinic acid; Phosphate; Ribose 1-phosphate; Water

Description:
The salvage of adenine begins with adenine being transporter into the cytosol through a adeP hydrogen symporter. Once in the cytosol adenine is degraded by reacting with a ribose-1-phosphate through an adenosine phosphorylase resulting in the release of a phosphate and adenosine. Adenosine is then deaminated by reacting with water, a hydrogen ion and an adenosine deaminase resulting in the release of an ammonium and a inosine . Inosine can then be phosphorylated through an ATP driven inosine kinase resulting in the release of an ADP, a hydrogen ion and a IMP

References:
PMID 10879466, PMID 11129609, PMID 7665468, PMID 10986234, PMID 1714590, PMID 7610040, PMID 9278503, PMID 1998686, PMID 9097039, PMID 7686882, PMID 16738553, PMID 7721718